Complex: HRAS-IRAK1-IRAK2-TRAF6 complex
Species: Homo sapiens
Database: CORUM
Cell line: HeLa cells
Purification: anti tag coimmunoprecipitation
Reference: PMID 11744690

Subunits (4):
- IRAK2 (interleukin 1 receptor associated kinase 2): Interleukin-1 receptor-associated kinase-like 2
- IRAK1 (interleukin 1 receptor associated kinase 1): Interleukin-1 receptor-associated kinase 1
- TRAF6 (TNF receptor associated factor 6): TNF receptor-associated factor 6
- HRAS (HRas proto-oncogene, GTPase): GTPase HRas
